Guard cell, tissue not stated
Oryza sativa, GreenCells

Tissue: tissue not stated

Published markers (3):
- LOC_Os03g41460: SAPK10; https://doi.org/10.1016/j.jgg.2021.06.023
- LOC_Os04g48530: SLAC1; https://doi.org/10.1016/j.jgg.2021.06.022
- LOC_Os06g14030: GORK; https://doi.org/10.1016/j.jgg.2021.06.024
